A glycan

[Properties]
* Mass: 1215 (Ser)
* Composition: (Gal)2 (GalNAc)2 (GlcA)2 (Xyl)1 (Ser)1

[Reactions]
* UDP-N-acetyl-D-galactosamine + G00159 <=> UDP + G00160 (R05932, EC 2.4.1.175)
* UDP-D-glucuronate + G00160 <=> UDP + G00180 (R05933, EC 2.4.1.226)

[Pathways]
* Glycosaminoglycan biosynthesis - chondroitin sulfate / dermatan sulfate (map00532)
* Metabolic pathways (map01100)

[Modules]
* Glycosaminoglycan biosynthesis, chondroitin sulfate backbone (M00058)

Name of this glycan: (Gal)2 (GalNAc)2 (GlcA)2 (Xyl)1 (Ser)1
KEGG glycan G00160

[Cross-references]
* GlyTouCan: G95036CM
* JCGGDB: JCGG-STR007927
